Organism: Homo sapiens
Source: CellChatDB v2

Ligand -> receptor pairs (+ joins subunits):
IL6 -> IL6R+IL6ST (secreted signaling; KEGG: hsa04060)
IL11 -> IL11RA+IL6ST (secreted signaling; KEGG: hsa04060)
IL31 -> IL31RA+OSMR (secreted signaling; KEGG: hsa04060)

Ligand-side genes: IL11 (Interleukin-11); IL31 (Interleukin-31); IL6 (Interleukin-6)
Receptor genes: IL11RA (Interleukin-11 receptor subunit alpha); IL31RA (Interleukin-31 receptor subunit alpha); IL6R (Interleukin-6 receptor subunit alpha); IL6ST (Interleukin-6 receptor subunit beta); OSMR (Oncostatin-M-specific receptor subunit beta)

Signalling family: IL6 signalling